KASI (3-oxoacyl-[acyl-carrier-protein] synthase 1, fabB, UniProt Q02K94)

Organism: Pseudomonas aeruginosa UCBPP-PA14
EC: 2.3.1.41
Copies in the complex: 2

Function:
Catalyzes the condensation reaction of fatty acid synthesis by the addition to an acyl acceptor of two carbons from malonyl-ACP. Specific for elongation from C-10 to unsaturated C-16 and C-18 fatty acids.

Reactions catalysed:
cis-Δ3-decenoyl-ACP + Hydrogen Ion + a malonyl-[acp] => Carbon dioxide + a holo-[acyl-carrier protein] + 3-oxo-cis-Δ5-dodecenoyl-[acp] 
cis-Δ5-dodecenoyl-[acp]  + Hydrogen Ion + a malonyl-[acp] => a 3-oxo-cis-Δ7-tetradecenoyl-[acp]  + a holo-[acyl-carrier protein] + Carbon dioxide
cis-Δ7-tetradecenoyl-[acp]  + Hydrogen Ion + a malonyl-[acp] => Carbon dioxide + a holo-[acyl-carrier protein] + 3-oxo-cis-Δ9-hexadecenoyl-[acp] 
butyryl-[acp]  + Hydrogen Ion + a malonyl-[acp] => a holo-[acyl-carrier protein] + Carbon dioxide + 3-oxo-hexanoyl-[acp] 
hexanoyl-[acyl-carrier-protein]  + Hydrogen Ion + a malonyl-[acp] => a holo-[acyl-carrier protein] + Carbon dioxide + 3-oxo-octanoyl-[acp] 
Octanoyl-[acyl-carrier protein]  + Hydrogen Ion + a malonyl-[acp] => a holo-[acyl-carrier protein] + 3-oxo-decanoyl-[acp]  + Carbon dioxide
decanoyl-[acp]  + a malonyl-[acp] => a holo-[acyl-carrier protein] + Carbon dioxide + 3-oxo-dodecanoyl-[acp] 
dodecanoyl-[acp]  + Hydrogen Ion + a malonyl-[acp] => a holo-[acyl-carrier protein] + Carbon dioxide + 3-oxo-myristoyl-[acp] 
 trans tetradec-2-enoyl-[acp] + Hydrogen Ion + NADH => NAD +  myristoyl-[acp]
 myristoyl-[acp] + Hydrogen Ion + a malonyl-[acp] => a holo-[acyl-carrier protein] + Carbon dioxide + 3-oxo-palmitoyl-[acp] 
2,3,4-saturated fatty acyl-[acp]  + a malonyl-[acp] + Hydrogen Ion => Carbon dioxide + a holo-[acyl-carrier protein] + 3-Oxoacyl-[acyl-carrier protein]
a malonyl-[acp] + Hydrogen Ion + an acetyl-[acp] => Carbon dioxide + a holo-[acyl-carrier protein] + acetoacetyl-[acp] 
a malonyl-[acp] + Hydrogen Ion => Carbon dioxide + an acetyl-[acp]